MNXR187234: reaction in the MetaNetX namespace

Reaction: a DNA containing Sp methyl phosphotriester (MNXM1091356) + PROT-CYS (MNXM680837) = H(+) (MNXM1) + S-methyl-L-cysteine residue (MNXM728745) + Dialkyl phosphate (MNXM731406)
Mass and charge balanced.
EC numbers: 2.1.1.M37

The same reaction in each source database:
- ModelSEED rxn47046: PROT-CYS + a DNA containing Sp methyl phosphotriester = H+ + Dialkyl phosphate + Protein-S-methyl-L-cysteine
